Reaction: H2O + Atg8L-GST <-> Atg8L + GST (SABIO-RK)

Homo sapiens: Cysteine endopeptidases (EC 3.4.22), ATG4A (Q8WYN0), GABARAPL1 (Q9H0R8). Source: Kinetics comparisons of mammalian Atg4 homologues indicate selective preferences toward diverse Atg8 substrates (PMID 21177865).
  - H2O + Atg8L-GST => GST + Atg8L; tissue HEK-293A cell; recombinant; pH 7.2, 37 °C; concentration(Atg8L-GST) 0 to 2e-05 M, kcat/Km(Atg8L-GST) 1960 M^-1 s^-1, Km(Atg8L-GST) 3.67e-05 ± 3e-06 M
Homo sapiens: Cysteine endopeptidases (EC 3.4.22), ATG4B (Q9Y4P1), GABARAPL1 (Q9H0R8). Source: Kinetics comparisons of mammalian Atg4 homologues indicate selective preferences toward diverse Atg8 substrates (PMID 21177865).
  - Atg8L-GST + H2O => GST + Atg8L; tissue HEK-293A cell; recombinant; pH 7.2, 37 °C; Km(Atg8L-GST) 4.4e-06 ± 2.3e-06 M, concentration(Atg8L-GST) 0 to 2e-05 M, kcat/Km(Atg8L-GST) 8.88e+04 M^-1 s^-1
  - H2O + Atg8L-GST => Atg8L + GST; tissue HEK-293A cell